# ortho-Fluorofentanyl
KEGG compound C22766
Also called: 2-Fluorofentanyl; N-(2-Fluorophenyl)-N-[1-(2-phenylethyl)piperidin-4-yl]propanamide; N-(2-Fluorophenyl)-N-(1-phenylethylpiperidin-4-yl)propanamide

## Properties
* Formula: C22H27FN2O
* Exact mass: 354.2107
* Mol weight: 354.46

## Classification
* Narcotics and psychotropics in Japan [br08308.html] > Narcotics by Cabinet Order Article 1 (163 substances)

## Cross-references
* CAS: 910616-29-4
* PubChem: 497620121
